Pinobanksin (cpd06718) in ModelSEED biochemistry

formula C15H12O5, charge 0, mass 272.0; SMILES O=C1c2c(O)cc(O)cc2O[C@H](c2ccccc2)[C@H]1O; InChIKey SUYJZKRQHBQNCA-LSDHHAIUSA-N

Synonyms: (+)-pinobanksin; (2R,3R)-pinobanksin; 3,5,7-Trihydroxyflavanone

KEGG C09826; MetaCyc CPD-6992

Formed in:
- O2 + 2-Oxoglutarate + Pinocembrin => CO2 + Succinate + Pinobanksin (rxn07783, EC 1.14.11.9)
Consumed in:
- Pinobanksin => Pinobanksin 3-O-acetate (rxn07818)
- O2 + 2-Oxoglutarate + Pinobanksin => H2O + CO2 + Succinate + H+ + Galangin (rxn07871, EC 1.14.11.23)